MNXR168875: reaction in the MetaNetX namespace

Reaction: 2 reduced [adrenodoxin] + (25R)-4beta,26-dihydroxycholesterol + O2 = 2 oxidized [adrenodoxin] + (25R)-3beta,4beta-dihydroxycholest-5-en-26-al + 2 H2O
Not balanced or not checked.
Compounds:
- reduced [adrenodoxin] (MNXM1091352; rheaG:9998)
- (25R)-4beta,26-dihydroxycholesterol (MNXM145956; chebi:86113), C27H46O3, charge 0, SMILES C[C@@H](CO)CCC[C@@H](C)[C@H]1CC[C@H]2[C@@H]3CC=C4[C@@H](O)[C@@H](O)CC[C@]4(C)[C@H]3CC[C@]12C
- O2 (MNXM735438; chebi:15379), O2, charge 0, SMILES O=O
- oxidized [adrenodoxin] (MNXM1091353; rheaG:9999)
- (25R)-3beta,4beta-dihydroxycholest-5-en-26-al (MNXM145955; chebi:86115), C27H44O3, charge 0, SMILES C[C@H](CCC[C@@H](C)C=O)[C@H]1CC[C@H]2[C@@H]3CC=C4[C@@H](O)[C@@H](O)CC[C@]4(C)[C@H]3CC[C@]12C
- H2O (WATER; mnx:WATER), H2O, charge 0, SMILES [H]O[H]

The same reaction in each source database:
- Rhea 46432: (25R)-4beta,26-dihydroxycholesterol + 2 reduced [adrenodoxin] + O2 + 2 H(+) = (25R)-3beta,4beta-dihydroxycholest-5-en-26-al + 2 oxidized [adrenodoxin] + 2 H2O
